3-methoxybenzoate (cpd23301) in ModelSEED biochemistry

formula C8H7O3, charge -1, mass 152.0; SMILES COc1cccc(C(=O)[O-])c1; InChIKey XHQZJYCNDZAGLW-UHFFFAOYSA-M

Synonyms: 3-methoxybenzoic acid; 3-methoxybenzoic acid anion; m-methoxybenzoate

MetaCyc CPD-12220; ChEBI 180538

Consumed in:
- ATP + NADPH + H+ + 3-methoxybenzoate <=> NADP + PPi + AMP + 3-methoxybenzaldehyde (rxn56620)
- H+ + 3-methoxybenzoate + a [Co(I) methoxylated-aromatic-compound-specific corrinoid protein] <=> 3-Hydroxybenzoate + a [methyl-Co(III) methoxylated-aromatic-compound-specific corrinoid protein] (rxn57549)